Altered, Transcription of genes by the androgen receptor leads to Alteration, Wnt pathway
Key event relationship 317, AOP-Wiki
Upstream event: Altered, Transcription of genes by the androgen receptor
Downstream event: Alteration, Wnt pathway

Part of:
- Androgen receptor antagonism leading to adverse effects in the male foetus (mammals) (AOP 19)